CRX (cone-rod homeobox)
Homo sapiens, OmniPath curated transcription factor targets

Targets, with the resources that list them (5):
- RHO (rhodopsin): CollecTRI, DoRothEA, ExTRI, NTNU.Curated, SIGNOR, TRRUST; PMID 11007889, 12566383, 15277472, 17141759, 17653056, 18854042, 24301678, 24499263
- BEST1 (bestrophin 1): CollecTRI, DoRothEA, ExTRI, SIGNOR, TRRUST; PMID 18849347
- RS1 (retinoschisin 1): CollecTRI, DoRothEA, ExTRI, GEREDB, SIGNOR, TRRUST; PMID 18927113, 23565263
- NR2E3 (nuclear receptor subfamily 2 group E member 3): CollecTRI, DoRothEA, TRRUST; PMID 18294621
- RBP3 (retinol binding protein 3): CollecTRI, DoRothEA, ExTRI, SIGNOR, TRRUST; PMID 10354480, 11934446, 12409453, 15277472, 17760566
